Reaction: D-Lysine <-> 2,5-Diaminohexanoate (SABIO-RK)

Clostridium sticklandii: beta-lysine 5,6-aminomutase (EC 5.4.3.3), kamD (E3PRJ5), kamE (E3PRJ4), kamD (E3PRJ5). Source: Cloning, sequencing, heterologous expression, purification, and characterization of adenosylcobalamin-dependent D-lysine 5, 6-aminomutase from Clostridium sticklandii (PMID 10617592).
  - D-Lysine => 2,5-Diaminohexanoate; cofactor Coenzyme B12, Pyridoxal phosphate; recombinant; pH 8.5, 37 °C; Km(Pyridoxal phosphate) 1e-06 M, concentration(Pyridoxal phosphate) 0 to 4e-05 M, concentration(Coenzyme B12) 0 to 0.0001 M, Km(Coenzyme B12) 6.6e-06 M